EC 5.4.2.2: phosphoglucomutase (alpha-D-glucose-1,6-bisphosphate-dependent) (BRENDA) (part 3 of 5)
Reaction: alpha-D-glucose 1-phosphate = D-glucose 6-phosphate

kcat:
- 0.03 s-1 for alpha-D-glucose 1-phosphate (mutant H329A, pH 7.5, temperature not specified in the publication); Pseudomonas aeruginosa [Lee 2013]
- 0.15 s-1 for alpha-D-glucose 1-phosphate (pH and temperature not specified in the publication); Ganoderma lucidum [Hu 2018]
- 0.74 s-1 for alpha-D-glucose 1-phosphate (in 41 mM 1,3-diaza-2,4-cyclopentadiene /HCl (pH 7.6), 5 mM MgCl2, at 25°C); Fusarium oxysporum [Kourtoglou 2011]
- 0.74 s-1 for D-glucose 1,6-diphosphate (in 41 mM 1,3-diaza-2,4-cyclopentadiene /HCl (pH 7.6), 5 mM MgCl2, at 25°C); Fusarium oxysporum [Kourtoglou 2011]
- 10.77 s-1 for alpha-D-glucose 1-phosphate (recombinant His-tagged enzyme, pH 7.6, temperature not specified in the publication); Sphingomonas sanxanigenens [Huang 2013]
- 126.8 s-1 for alpha-D-glucose 1-phosphate (SP-1, in 50 mM Tris-HCl (pH 7.5), at 37°C); Sphingobium chungbukense [Yoon 2008]
- 135 s-1 for alpha-D-glucose 1-phosphate; Komagataeibacter xylinus [Kvam 1997]
- 190 s-1 for alpha-D-glucose 1-phosphate (recombinant wild type enzyme, at 60°C); Acetivibrio thermocellus [Wang 2010]
- 22.5 s-1 for mannose 1-phosphate; Pseudomonas aeruginosa [Ye 1994]
- 398 s-1 for alpha-D-glucose 1-phosphate (isozyme PGM-I, in 50 mM HEPES-KOH, pH 8.0, at 37°C); Toxoplasma gondii [Imada 2010]
- 50 s-1 for glucose 1-phosphate; Pseudomonas aeruginosa [Ye 1994]
- 59 s-1 for alpha-D-mannose 1-phosphate (recombinant wild type enzyme, at 60°C); Acetivibrio thermocellus [Wang 2010]
- 70.31 s-1 for alpha-D-glucose 1-phosphate (recombinant enzyme, pH 7.4, 30°C); Mycobacterium tuberculosis [Chhabra 2012]
- 79.17 s-1 for alpha-D-mannose 1-phosphate (SP-1, in 50 mM Tris-HCl (pH 7.5), at 37°C); Sphingobium chungbukense [Yoon 2008]
- 93 s-1 for alpha-D-glucose 1-phosphate (isozyme PGM-II, in 50 mM HEPES-KOH, pH 8.0, at 37°C); Toxoplasma gondii [Imada 2010]
- 95 s-1 for alpha-D-glucose 1-phosphate (wild-type enzyme, pH 7.5, temperature not specified in the publication); Pseudomonas aeruginosa [Lee 2013]

kcat/KM:
- 1 mM-1 s-1 for alpha-D-glucose 1-phosphate (mutant H329A, pH 7.5, temperature not specified in the publication); Pseudomonas aeruginosa [Lee 2013]
- 1188 mM-1 s-1 for alpha-D-glucose 1-phosphate (wild-type enzyme, pH 7.5, temperature not specified in the publication); Pseudomonas aeruginosa [Lee 2013]
- 45 mM-1 s-1 for alpha-D-glucose 1-phosphate (pH and temperature not specified in the publication); Leishmania major [Waugh 2016]
- 51.27 mM-1 s-1 for alpha-D-glucose 1-phosphate (recombinant His-tagged enzyme, pH 7.6, temperature not specified in the publication); Sphingomonas sanxanigenens [Huang 2013]
- 58.4 mM-1 s-1 for alpha-D-glucose 1-phosphate (recombinant enzyme, pH 7.4, 30°C); Mycobacterium tuberculosis [Chhabra 2012]
- 7.38 mM-1 s-1 for alpha-D-glucose 1-phosphate (in 41 mM 1,3-diaza-2,4-cyclopentadiene /HCl (pH 7.6), 5 mM MgCl2, at 25°C); Fusarium oxysporum [Kourtoglou 2011]
- 714.3 mM-1 s-1 for D-glucose 1,6-diphosphate (in 41 mM 1,3-diaza-2,4-cyclopentadiene /HCl (pH 7.6), 5 mM MgCl2, at 25°C); Fusarium oxysporum [Kourtoglou 2011]

Specific activity:
- 2-deoxyribose-1-phosphate Vmax 0.230, 90°C; Thermococcus kodakarensis [Rashid 2004]
- D-glucose-1-phosphate Vmax 0.690, 90°C, pH 7.0; Thermococcus kodakarensis [Rashid 2004]
- D-mannose-1-phosphate Vmax 0.401, 90°C; Thermococcus kodakarensis [Rashid 2004]
- PGM activity decreases more than fivefold in mutant TnM2 compared to the wild type strain; Streptococcus iniae [Buchanan 2005]
- assay method; Oryctolagus cuniculus [Ray 1972a]
- assay method for serum; Homo sapiens [King 1974]
- isoenzyme PH0923 PGM Vmax 24, 65°C; Pyrococcus horikoshii [Akutsu 2005]
- isoenzyme PH0923 PMM Vmax 0.7, 37°C; Pyrococcus horikoshii [Akutsu 2005]
- isoenzyme PH0923S101A PGM Vmax 0.4, 65°C; Pyrococcus horikoshii [Akutsu 2005]
- isoenzyme PH0923S101A PMM Vmax not detectable, 37°C; Pyrococcus horikoshii [Akutsu 2005]
- 0.0026 µmol/min/mg (pH 6.5, 65°C); Saccharolobus solfataricus [Ray 2005]
- 0.01 µmol/min/mg (pH 7.0, 37°C, activity in undialyzed cell extracts); Methanococcus maripaludis [Yu 1994]
- 0.1-1 µmol/min/mg (purified recombinant His-tagged Pgm3, pH 7.5, 30°C); Saccharomyces cerevisiae [Walther 2012]
- 0.24 µmol/min/mg (purified recombinant His-tagged Pgm1, pH 7.5, 30°C); Saccharomyces cerevisiae [Walther 2012]
- 0.8 µmol/min/mg (cell extract, pH 7.0); Thermococcus kodakarensis [Rashid 2004]
- 1.1 µmol/min/mg (crude enzyme, at pH 7.6, 25°C); Fusarium oxysporum [Kourtoglou 2011]
- 11.4 µmol/min/mg (substrate mannose 1-phosphate); Pseudomonas aeruginosa [Ye 1994]
- 11.7 µmol/min/mg; Zea mays [Popova 1998a]
- 1263 µmol/min/mg (isozyme PGM1, substrate glucose 1-phosphate); Homo sapiens [Accorsi 1989]
- 128 µmol/min/mg (recombinant PGM); Oryctolagus cuniculus [Chae 2000]
- 1442 µmol/min/mg (isozyme PGM1, substrate glucose 1-phosphate); Homo sapiens [Fazi 1990]
- 156.9 µmol/min/mg (substrate glucose 1-phosphate); Pisum sativum [Galloway 1994]
- 205 µmol/min/mg (substrate glucose 1-phosphate); Saccharomyces cerevisiae [Joshi 1982]
- 28 µmol/min/mg (substrate glucose 1-phosphate); Pseudomonas aeruginosa [Ye 1994]
- 286 µmol/min/mg (substrate glucose 1-phosphate); Bos taurus [Chiba 1976]
- 31.5 µmol/min/mg (substrate glucose 1-phosphate); Bacillus subtilis [Maino 1974b]
- 33.7 µmol/min/mg (purified recombinant His-tagged Pgm2, pH 7.5, 30°C); Saccharomyces cerevisiae [Walther 2012]
- 338 µmol/min/mg (isozyme PGM-I, using alpha-D-glucose 1-phosphate as substrate, in 50 mM HEPES-KOH, pH 8.0, at 37°C); Toxoplasma gondii [Imada 2010]
- 40.2 µmol/min/mg (isozyme PGM2, substrate glucose 1-phosphate); Homo sapiens [Fazi 1990]
- 42 µmol/min/mg (isozyme PGM2, substrate glucose 1-phosphate); Homo sapiens [Accorsi 1989]
- 420 µmol/min/mg (purified enzyme, pH 7.0, 90°C); Thermococcus kodakarensis [Rashid 2004]
- 490 µmol/min/mg (substrate glucose 1-phosphate); Saccharomyces cerevisiae [Daugherty 1975]
- 5 µmol/min/mg (aerobic condition); Zea mays [Manjunath 1998]
- 5 µmol/min/mg (aerobic conditiones); Zea mays [Manjunath 1998]
- 5.3 µmol/min/mg (after 5fold purification, at pH 7.6, 25°C); Fusarium oxysporum [Kourtoglou 2011]
- 6.53 µmol/min/mg (O2 deprivation for 24 h); Zea mays [Manjunath 1998]
- 67.5 µmol/min/mg (purified recombinant enzyme, pH 7.4, 30°C); Mycobacterium tuberculosis [Chhabra 2012]
- 76 µmol/min/mg (PGM2, using alpha-D-glucose 1-phosphate as substrate, in 50 mM HEPES, pH 7.1, 5 mM MgCl2, at 30°C); Giardia intestinalis [Mitra 2010]
- 84 µmol/min/mg (isozyme PGM-II, using alpha-D-glucose 1-phosphate as substrate, in 50 mM HEPES-KOH, pH 8.0, at 37°C); Toxoplasma gondii [Imada 2010]
- 87 µmol/min/mg (PGM1, using alpha-D-glucose 1-phosphate as substrate, in 50 mM HEPES, pH 7.1, 5 mM MgCl2, at 30°C); Giardia intestinalis [Mitra 2010]

Function:
- analysis of conformational flexibility of different forms of phosphoglucomutase/phosphomannomutase in solution, including its active, phosphorylated state and the unphosphorylated state that occurs transiently during the catalytic cycle, by hydrogen-deuterium exchange by mass spectrometry and small angle x-ray scattering. Both ligand binding and phosphorylation of the catalytic phosphoserine affect the overall flexibility of the enzyme in solution; Pseudomonas aeruginosa [Lee 2014]
- structure homology modeling, overview; Mycobacterium tuberculosis [Chhabra 2012]
- evolution (the enzyme belongs to the alpha-D-phosphohexomutase enzyme superfamily); Pseudomonas aeruginosa [Lee 2013]
- malfunction (an enzyme-deficient mutant shows significantly reduced survival in embryonic trophoblast cells and in mice, and induces high protective immunity in BALB/c mice. Moreover, the mutant elicits an anti-Brucella-specific immunoglobulin G response and induces the secretion of gamma interferon and interleukin-2); Brucella melitensis [Zhang 2016]
- malfunction (complete enzyme loss results in dwarf growth, prematurely die off, and inability to develop a functional inflorescence); Arabidopsis thaliana [Malinova 2014]
- malfunction (enzyme depletion is associated with declined cellular glycogen content and decreased rates of glycogenolysis and glycogenesis. Furthermore, enzyme depletion suppresses cell proliferation under long-term repetitive glucose depletion); Homo sapiens [Bae 2014]
- malfunction (enzyme loss causes male sterility); Oryza sativa [Lee 2016]
- malfunction (only mutants with a deletion of PGM3, not of PGM1 or PGM2, hyperaccumulate ribose-1-phosphate); Saccharomyces cerevisiae [Walther 2012]
- malfunction (targeted deletion of pgmA in Yersinia pestis strain KIM5 results in loss of autoaggregation, the deletion mutant displays more than 1000fold increased sensitivity to polymyxin B compared to the parental strain); Yersinia pestis [Felek 2010]
- malfunction (the pgm deletion mutant has impaired growth in vitro, is deficient in the ability to utilize alpha-D-galactose as a carbon source and displays reduced O-antigen polymer length); Salmonella enterica subsp. enterica serovar Typhimurium [Paterson 2009]
- malfunction (whereas pgm2 and pgm3 single mutants are undistinguishable from the wild type, loss of both PGM2 and PGM3 severely impairs male and female gametophyte function. Double mutant pollen completes development but fails to germinate, double mutant ovules also develop normally, but approximately half remain unfertilized 2 d after pollination); Arabidopsis thaliana [Egli 2010]
- metabolism (PGM is a key enzyme in carbohydrate metabolism, where it catalyzes the reversible transfer of a phosphate group between C-1 and C-6 of D-glucose via D-glucose 1,6-diphosphate); Fusarium oxysporum [Kourtoglou 2011]
- metabolism (cytosolic PGM activity is not limiting for carbon metabolism); Arabidopsis thaliana [Egli 2010]
- physiological function (Pgm is required by Salmonella enterica serovar Typhimurium for O-antigen production, resistance to antimicrobial peptides, and in vivo fitness); Salmonella enterica subsp. enterica serovar Typhimurium [Paterson 2009]
- physiological function (PgmA is required for efficient autoaggregation in Yersinia pestis and plays an important role in antimicrobial peptide resistance); Yersinia pestis [Felek 2010]
- physiological function (Unlike the majority of alpha-phosphoglucomutases, the described enzyme of 252 residues with alpha-phosphoglucomutase activity, is related to eukaryotic phosphomannomutases and belongs to HAD-superfamily hydrolase, subfamily IIB.); Lactococcus lactis [Nogly 2012]
- physiological function (overexpression of pgm gene has no significant effect on UDP-glucose and UDP-galactose levels and increased alpha-Pgm activity does not significantly change the lactate production); Lacticaseibacillus casei [Sanfelix-Haywood 2011]
- physiological function (pollen germination requires cytosolic PGM activity); Arabidopsis thaliana [Egli 2010]
- physiological function (the enzyme catalyzes an intramolecular phosphoryl transfer across its phosphosugar substrates, which are precursors in the synthesis of exoproducts involved in bacterial virulence); Pseudomonas aeruginosa [Lee 2014]
- physiological function (the enzyme is essential for glucose phosphate partitioning and, therefore, for syntheses of sucrose and cell wall components); Arabidopsis thaliana [Malinova 2014]
- physiological function (the enzyme is involved in biosynthesis of sphingans, extracellular polysaccharides); Sphingomonas sanxanigenens [Huang 2013]
- physiological function (the enzyme is involved in glycogen catabolism); Methanococcus maripaludis [Yu 1994]
- physiological function (the enzyme is necessary for sustained cell growth under repetitive glucose depletion); Homo sapiens [Bae 2014]
- physiological function (the enzyme is required for hyphal growth, polysaccharide production, and cell wall integrity); Ganoderma lucidum [Hu 2018]
- physiological function (the enzyme plays an important role in polysaccharide capsule formation and virulence in a number of bacterial pathogens); Mycobacterium tuberculosis [Chhabra 2012]
- physiological function (the plastidial PGM limits photosynthetic carbon flow into starch); Arabidopsis thaliana [Uematsu 2012]

Expression:
- up-regulated (high SpgM expression is correlated with the lactams ceftazidime, ticarcillin/clavulanic acid, and piperacillin/tazobactam); Stenotrophomonas maltophilia [Liaw 2010]
- up-regulated (high-temperature (25°C) and high-light intensity (0.055 mM photons m-2 s-1) both significantly increase the transcription of the enzyme 4.6fold); Saccharina japonica [Zhang 2018]
- up-regulated (the enzyme is up-regulated in maturing pollen); Oryza sativa [Lee 2016]

Localisation:
- chloroplast; Pisum sativum, Arabidopsis thaliana [Matasova 1999, Uematsu 2012]
- chloroplast (isozyme 1); Spinacia oleracea [Muehlbach 1978]
- cytoplasm; Homo sapiens [Bras 2018]
- cytosol; Komagataeibacter xylinus, Zea mays, Arabidopsis thaliana [Kvam 1997, Manjunath 1998, Uematsu 2012, Malinova 2014]
- cytosol (isoforms PGM2 and PGM3); Arabidopsis thaliana [Egli 2010]
- cytosol (isozyme 2); Spinacia oleracea [Muehlbach 1978]
- glycosome; Trypanosoma cruzi [Penha 2009]
- plastid; Oryza sativa [Lee 2016]
- plastid (isoform PGM1); Arabidopsis thaliana [Egli 2010]
- sarcoplasmic reticulum (associated with phospholipids and/or phosphoproteins); Oryctolagus cuniculus [Lee 1992]

Source tissue:
- brain (inhibition of phosphoglucomutase activity by chronic treatment with Li+ causes alterations of glucose-phosphate level with compensatory elevation of phosphoglucomutase activity); Rattus norvegicus [Csutora 2006]
- epimastigote; Trypanosoma cruzi [Penha 2009]
- erythrocyte; Homo sapiens [Accorsi 1989]
- fat body; Bombyx mori [Staykova 2008]
- gut; Bombyx mori [Staykova 2008]
- HEK-293T cell; Homo sapiens [Bae 2014]
- HeLa cell; Homo sapiens [Bae 2014]
- hemolymph (low enzyme expression in hemolymph); Bombyx mori [Staykova 2008]
- leaf; Spinacia oleracea, Arabidopsis thaliana [Muehlbach 1978, Malinova 2014]
- leukocyte (inhibition of phosphoglucomutase activity by chronic treatment with Li+ causes compensatory elevation of phosphoglucomutase activity in Li+-treated bipolar patients due to increased expression of PGM1 gene); Homo sapiens [Csutora 2006]
- liver; Bos taurus [Hirose 1976, Chiba 1976]
- liver (inhibition of phosphoglucomutase activity by chronic treatment with Li+ causes alterations of glucose-phosphate level with compensatory elevation of phosphoglucomutase activity); Rattus norvegicus [Csutora 2006]
- MCF-7 cell; Homo sapiens [Bae 2014]
- muscle; Oryctolagus cuniculus [Ray 1972a, Scopes 1982, Ray 1992, Dai 1992, Lee 1992, Percival 1992, Ray 1991, Ray 1990, Percival 1990, Hirose 1971, Rhyu 1985a, Ray 1972b, Rhyu 1985b]
- muscle (skeletal muscle and cardiac muscle, inhibition of phosphoglucomutase activity by chronic treatment with Li+ causes alterations of glucose-phosphate level with compensatory elevation of phosphoglucomutase activity); Rattus norvegicus [Csutora 2006]
- ovary; Bombyx mori [Staykova 2008]
- placenta; Homo sapiens [Fazi 1990]
- plant ovule; Arabidopsis thaliana [Egli 2010]
- pollen; Arabidopsis thaliana, Oryza sativa [Egli 2010, Lee 2016]
- root; Arabidopsis thaliana [Siddique 2009, Malinova 2014]
- seed; Pisum sativum, Cassia corymbosa [Galloway 1994, Galloway 1988, Small 1979]
- seed (germinated); Vigna radiata [Small 1979]
- seedling; Arabidopsis thaliana [Siddique 2009]
- serum; Homo sapiens [King 1974]
- silique; Arabidopsis thaliana [Malinova 2014]
- silk gland; Bombyx mori [Staykova 2008]
- sporophyte; Saccharina japonica [Zhang 2018]
- tachyzoite; Toxoplasma gondii [Imada 2010]
- testis; Bombyx mori [Staykova 2008]
- tuber; Solanum tuberosum [Takamiya 1978]

Post-translational modification:
- phosphoprotein, 1 mol phosphate per mol of enzyme; Saccharomyces cerevisiae [Joshi 1982]
- phosphoprotein (autophosphorylation); Zea mays [Manjunath 1998]
- phosphoprotein (catalytically active PGM is phosphorylated at S116); Oryctolagus cuniculus [Chae 2000]
- phosphoprotein (phosphorylation of active site Ser108 in wild-type and mutant enzymes); Pseudomonas aeruginosa [Lee 2013]
- phosphoprotein (phosphorylation of conserved catalytic active site residue Ser108 has broad effects on residues in multiple domains. Dephosphorylation of the enzyme may play two critical functional roles: a direct role in the chemical step of phosphoryl transfer and secondly through propagation of structural flexibility. Dephosphorylation has minimal effects on crystal structure of the enzyme); Pseudomonas aeruginosa [Lee 2014]

Variants:
- overexpression of phosphoglucomutase gene PGM1 is able to suppress the growth-deficiency of mutant RAS2val19 that is unable to grow on galactose as the sole source of carbon. Elevated levels of enzyme allow for the more efficient utilization of the limiting levels of glucose 1-phosphate that are present in the RASval19 mutant; Saccharomyces cerevisiae [Howard 2006]
- overproduction of enzyme leads to increased glycolytic flux and growth rate on galactose. Growth of a conditional knock-out strain is severely impaired when enzyme activity is below the control level; Lactococcus lactis [Neves 2006]
- recombinant expression of plastidial phosphoglucomutase in Nicotiana tabacum cv. Xanthi stimulates photosynthetic carbon flow into starch synthesis; Arabidopsis thaliana [Uematsu 2012]
- A139T (disease-associated missense variant); Homo sapiens [Muenks 2017]
- D263G (disease-associated missense variant); Homo sapiens [Muenks 2017]
- D263G (the mutation is associated with phosphoglucomutase 1 deficiency); Homo sapiens [Stiers 2017]
- D263Y (disease-associated missense variant); Homo sapiens [Muenks 2017]
- D263Y (the mutation is associated with phosphoglucomutase 1 deficiency); Homo sapiens [Stiers 2017]
- D288G (disease-associated missense variant); Homo sapiens [Muenks 2017]
- D62H (disease-associated missense variant); Homo sapiens [Muenks 2017]
- E377K (disease-associated missense variant); Homo sapiens [Muenks 2017]
- E388K (disease-associated missense variant); Homo sapiens [Muenks 2017]
- G121R (disease-associated missense variant); Homo sapiens [Muenks 2017]
- G121W (disease-associated missense variant); Homo sapiens [Muenks 2017]
- G230E (disease-associated missense variant); Homo sapiens [Muenks 2017]
- G291R (disease-associated missense variant); Homo sapiens [Muenks 2017]
- G330R (disease-associated missense variant); Homo sapiens [Muenks 2017]
- G375V (disease-associated missense variant); Homo sapiens [Muenks 2017]
- G380R (disease-associated missense variant); Homo sapiens [Muenks 2017]
- G506S (disease-associated missense variant); Homo sapiens [Muenks 2017]
- G508R (disease-associated missense variant); Homo sapiens [Muenks 2017]
- G511R (disease-associated missense variant); Homo sapiens [Muenks 2017]
- H109Q (6% of wild-type activity); Pseudomonas aeruginosa [Naught 2003]
- H261D (disease-associated missense variant); Homo sapiens [Muenks 2017]
- H308N (100% of wild-type activity); Pseudomonas aeruginosa [Naught 2003]
- H308N/H329N (5% of wild-type activity); Pseudomonas aeruginosa [Naught 2003]
- H329A (site-directed mutagenesis, crystal structure determination and comparison, the mutant shows no significant changes from the wild-type enzyme, excluding structural disruption as the source of its compromised activity. The kcat of the mutant is 3000fold reduced relative to the wild-type enzyme); Pseudomonas aeruginosa [Lee 2013]
- H329N (6% of wild-type activity); Pseudomonas aeruginosa [Naught 2003]
- K118L (4% of wild-type activity); Pseudomonas aeruginosa [Naught 2003]
- K118L/H109Q (5% of wild-type activity); Pseudomonas aeruginosa [Naught 2003]
- L516P (disease-associated missense variant); Homo sapiens [Muenks 2017]
- N110A (no remarkable differences in Km and Vmax value compared to wild-type, but intermediate glucose-1,6-bisphosphate dissociates from mutant 25times more often than from wild-type); Pseudomonas aeruginosa [Regni 2006b]
- N38Y (disease-associated missense variant); Homo sapiens [Muenks 2017]
- P336R (disease-associated missense variant); Homo sapiens [Muenks 2017]
- Q41E (disease-associated missense variant); Homo sapiens [Muenks 2017]
- Q41H (disease-associated missense variant); Homo sapiens [Muenks 2017]
- Q41R (disease-associated missense variant); Homo sapiens [Muenks 2017]
- R15A (no remarkable differences in Km and Vmax value compared to wild-type, but intermediate glucose-1,6-bisphosphate dissociates from mutant 25times more often than from wild-type); Pseudomonas aeruginosa [Regni 2006b]
- R20A (12% of wild-type activity); Pseudomonas aeruginosa [Naught 2003]
- R20A (no catalytic activity); Pseudomonas aeruginosa [Regni 2006b]
- R241C (0.3% of wild-type acivity, with Km value similar to wild-type); Pseudomonas aeruginosa [Regni 2006b]
- R247A (9% of wild-type activity); Pseudomonas aeruginosa [Naught 2003]
- R247A (no remarkable differences in Km and Vmax value compared to wild-type, modest increase in dissociation of intermediate glucose-1,6-bisphosphate from enzyme); Pseudomonas aeruginosa [Regni 2006b]
- R422Q (disease-associated missense variant); Homo sapiens [Muenks 2017]
- R422W (disease-associated missense variant); Homo sapiens [Muenks 2017]
- R503Q (disease-associated missense variant); Homo sapiens [Muenks 2017]
- R515L (disease-associated missense variant); Homo sapiens [Muenks 2017]
- R515Q (disease-associated missense variant); Homo sapiens [Muenks 2017]
- R515W (disease-associated missense variant); Homo sapiens [Muenks 2017]
- S101A (mutant protein PH0923S101A to investigate the role of the serine residue); Pyrococcus horikoshii [Akutsu 2005]
- S108A (12% of wild-type activity); Pseudomonas aeruginosa [Naught 2003]
- S108A/H109Q (6% of wild-type activity); Pseudomonas aeruginosa [Naught 2003]
- S108A/H308N (3% of wild-type activity); Pseudomonas aeruginosa [Naught 2003]
- S108A/H329N (no activity); Pseudomonas aeruginosa [Naught 2003]
- S108D (7% of wild-type activity); Pseudomonas aeruginosa [Naught 2003]
- S108V (1% of wild-type activity); Pseudomonas aeruginosa [Naught 2003]
- S158T (inactive); Saccharomyces cerevisiae [Tiwari 2008]
- S309A (activity of mutant enzyme with D-glucose 6-phosphate is 58% compared to activity of wild-type enzyme); Saccharolobus solfataricus [Ray 2005]

References:
[Ray 1972a] Ray, W.J.; Peck, E.J. Phosphomutases (1972), The Enzymes, 3rd Ed. (Boyer, P. D. , ed. ), 6, 407-477.
[Scopes 1982] Scopes, R.K.; Stoter, A. Purification of all glycolytic enzymes from one muscle extract (1982), Methods Enzymol., 90, 479-490.
[Ray 1992] Ray, W.J. Effect of polyethylene glycol-400 at low concentrations on long-term growth of muscle phosphoglucomutase crystals from concentrated salt solutions (1992), Proteins, 14, 300-308.
[Dai 1992] Dai, J.B.; Liu, Y.; Ray, W.J.; Konno, M. The crystal structure of muscle phosphoglucomutase refined at 2.7-angstrom resolution (1992), J. Biol. Chem., 267, 6322-6337.
[Ye 1994] Ye, R.W.; Zielinski, N.A.; Chakrabarty, A.M. Purification and characterization of phosphomannomutase/phosphoglucomutase from Pseudomonas aeruginosa involved in biosynthesis of both alginate and lipopolysaccharide (1994), J. Bacteriol., 176, 4851-4877.
[Galloway 1994] Galloway, C.M.; Dugger, W.M. Purification and characterization of phosphoglucomutase from peas (1994), Physiol. Plant., 92, 479-486.
[Lee 1992] Lee, Y.S.; Marks, A.R.; Gureckas, N.; Lacro, R.; Nadal-Ginard, B.; Kim, D.H. Purification, characterization, and molecular cloning of a 60-kDa phosphoprotein in rabbit skeletal sarcoplasmic reticulum which is an isoform of phosphoglucomutase (1992), J. Biol. Chem., 267, 21080-21088.
[Percival 1992] Percival, M.D.; Withers, S.G. 19F NMR investigations of the catalytic mechanism of phosphoglucomutase using fluorinated substrates and inhibitors (1992), Biochemistry, 31, 505-512.
[Ray 1991] Ray, W.J.; Puvathingal, J.M.; Liu, Y. Formation of substrate and transition-state analogue complexes in crystals of phosphoglucomutase after removing the crystallization salt (1991), Biochemistry, 30, 6875-6885.
[Ray 1990] Ray, W.J.; Puvathingal, J.M. Characterization of a vanadate-based transition-state-analogue complex of phosphoglucomutase by kinetic and equilibrium binding studies. Mechanistic implications (1990), Biochemistry, 29, 2790-2801.
[Percival 1990] Percival, M.D.; Doherty, K.; Gresser, M.J. Inhibition of phosphoglucomutase by vanadate (1990), Biochemistry, 29, 2764-2769.
[Fazi 1990] Fazi, A.; Piacentini, M.P.; Piatti, E.; Accorsi, A. Purification and partial characterization of the phosphoglucomutase isozymes from human placenta (1990), Prep. Biochem., 20, 219-240.
[Accorsi 1989] Accorsi, A.; Piatti, E.; Piacentini, M.P.; Gini, S.; Fazi, A. Isoenzymes of phosphoglucomutase from human blood cells: isolation and kinetic properties (1989), Prep. Biochem., 19, 251-271.
[Galloway 1988] Galloway, C.M.; Dugger, W.M.; Böack, C.C. Fructose 2,6-bisphosphate inhibition of phosphoglucomutase (1988), Plant Physiol., 88, 980-982.
[Hirose 1971] Hirose, M.; Sugimoto, E.; Chiba, H. Studies on crystalline yeast phosphoglucomutase: fundamental properties and chemical modifications (1971), Biochim. Biophys. Acta, 250, 514-521.
[Maino 1974b] Maino, V.C.; Young, F.E. Regulation of glucosylation of teichoic acid. I. Isolation of phosphoglucomutase in Bacillus subtilis 168 (1974), J. Biol. Chem., 249, 5169-5175.
[King 1974] King, J. Phosphoglucomutase (1974), Methods Enzym. Anal. , 3rd Ed. (Bergmeyer, H. U. , ed. ), 1, 826-829.
[Daugherty 1975] Daugherty, J.P.; Kraemer, W.F.; Joshi, J.G. Purification and properties of phosphoglucomutase from Fleischmann's yeast (1975), Eur. J. Biochem., 57, 115-126.
[Hirose 1976] Hirose, M.; Ueda, M.; Chiba, H. Multifunctional properties of beef liver phosphoglucomutase (1976), Agric. Biol. Chem., 40, 2433-2439.
[Chiba 1976] Chiba, H.; Ueda, M.; Hirose, M. Purification and properties of beef liver phosphoglucomutase (1976), Agric. Biol. Chem., 40, 2423-2431.
[Muehlbach 1978] Muehlbach, H.; Schnarrenberger, C. Properties and intracellular distribution of two phosphoglucomutases from spinach leaves (1978), Planta, 141, 65-70.
[Takamiya 1978] Takamiya, S.; Fukui, T. Phosphoglucomutase from potato tubers. Chemical and catalytical properties (1978), J. Biochem., 84, 569-574.
[Small 1979] Small, D.M.; Matheson, N.K. Phosphomannomutase and phosphoglucomutase in developing Cassia corymbosa seeds (1979), Phytochemistry, 18, 1147-1150.
[Joshi 1982] Joshi, J.G. Phosphoglucomutase from yeast (1982), Methods Enzymol., 89, 599-605.
[Rhyu 1985a] Rhyu, G.I.; Ray, W.J.; Markley, J.L. Multinuclear magnetic resonance studies of metal ion binding sites of phosphoglucomutases (1985), Biochemistry, 24, 2536-2541.
[Ray 1972b] Ray, W.J.; Multani, J.S. Characterization of the metal binding site of phosphoglucomutase by spectral studies of its cobalt(II) and nickel(II) complexes (1972), Biochemistry, 11, 2805-2812.
[Rhyu 1985b] Rhyu, G.I.; Ray, W.J.; Markley, J.L. Active-site serine phosphate and histidine residues of phosphoglucomutase: pH titration studies monitored by 1H and 31P NMR spectroscopy (1985), Biochemistry, 24, 4746-4753.
[Kvam 1997] Kvam, C.; Olsvik, E.S.; McKinley-McKee, J.; Saether, O. Studies on recombinant Acetobacter xylinum alpha-phosphoglucomutase (1997), Biochem. J., 326, 197-203.
[Popova 1998a] Popova, T.N.; Matasova, L.V.; Lapot'ko, A.A. Purification, separation and characterization of phosphoglucomutase and phosphomannomutase from maize leaves (1998), Biochem. Mol. Biol. Int., 46, 461-470.
[Naught 2003] Naught, L.E.; Regni, C.; Beamer, L.J.; Tipton, P.A. Roles of active site residues in Pseudomonas aeruginosa phosphomannomutase/phosphoglucomutase (2003), Biochemistry, 42, 9946-9951.
[Matasova 1999] Matasova, L.V.; Popova, T.N. Catalytic properties of phosphoglucomutase from pea chloroplasts (1999), Biochemistry (Moscow), 64, 774-779.
[Manjunath 1998] Manjunath, S.; Lee, C.H.; VanWinkle, P.; Bailey-Serres, J. Molecular and biochemical characterization of cytosolic phosphoglucomutase in maize. Expression during development and in response to oxygen deprivation (1998), Plant Physiol., 117, 997-1006.
[Chae 2000] Chae, Y.K.; Markley, J.L. Functional recombinant rabbit muscle phosphoglucomutase from Escherichia coli (2000), Protein Expr. Purif., 20, 124-127.
[Buchanan 2005] Buchanan, J.T.; Stannard, J.A. Streptococcus iniae phosphoglucomutase is a virulence factor and a target for vaccine developement (2005), Infect. Immun., 73, 6935 - 6944.
[Rashid 2004] Rashid, N.; Kanai, T.; Atomi, H.; Imanaka, T. Among multiple phosphomannomutase gene orthologues, only one gene encodes a protein with phosphoglucomutase and phosphomannomutase activities in Thermococcus kodakaraensis (2004), J. Bacteriol., 186, 6070-6076.
[Akutsu 2005] Akutsu, J.; Zhang, Z.; Tsujimura, M.; Sasaki, M.; Yohda, M.; Kawarabayasi, Y. Characterization of a thermostable enzyme with phosphomannomutase/phosphoglucomutase activities from the hyperthermophilic archaeon Pyrococcus horikoshii OT3 (2005), J. Biochem., 138, 159-166.
[Howard 2006] Howard, S.C.; Deminoff, S.J.; Herman, P.K. Increased phosphoglucomutase activity suppresses the galactose growth defect associated with elevated levels of Ras signaling in S. cerevisiae (2006), Curr. Genet., 49, 1-6.
[Csutora 2006] Csutora, P.; Karsai, A.; Nagy, T.; Vas, B.; Kovacs, G.L.; Rideg, O.; Bogner, P.; Miseta, A. Lithium induces phosphoglucomutase activity in various tissues of rats and in bipolar patients (2006), Int. J. Neuropsychopharmacol., 9, 613-619.
[Ray 2005] Ray, W.K.; Keith, S.M.; DeSantis, A.M.; Hunt, J.P.; Larson, T.J.; Helm, R.F.; Kennelly, P.J. A phosphohexomutase from the archaeon Sulfolobus solfataricus is covalently modified by phosphorylation on serine (2005), J. Bacteriol., 187, 4270-4275.
[Regni 2006b] Regni, C.; Schramm, A.M.; Beamer, L.J. The reaction of phosphohexomutase from Pseudomonas aeruginosa: structural insights into a simple processive enzyme (2006), J. Biol. Chem., 281, 15564-15571.
[Neves 2006] Neves, A.R.; Pool, W.A.; Castro, R.; Mingote, A.; Santos, F.; Kok, J.; Kuipers, O.P.; Santos, H. The alpha-phosphoglucomutase of Lactococcus lactis is unrelated to the alpha-D-phosphohexomutase superfamily and is encoded by the essential gene pgmH (2006), J. Biol. Chem., 281, 36864-36873.
[Tiwari 2008] Tiwari, A.; Bhat, J.P. Molecular characterization reveals that YMR278w encoded protein is environmental stress response homologue of Saccharomyces cerevisiae PGM2 (2008), Biochem. Biophys. Res. Commun., 366, 340-345.
[Yoon 2008] Yoon, S.; Park, S.; Kim, Y.; Shin, M.; Chong, C.; Choi, J. Cloning and characterization of phosphoglucomutase and phosphomannomutase derived from Sphingomonas chungbukensis DJ77 (2008), J. Biochem., 144, 507-512.
[Staykova 2008] Staykova, T. Genetically-determined polymorphism of nonspecific esterases and phosphoglucomutase in eight introduced breeds of the silkworm, Bombyx mori, raised in Bulgaria (2008), J. Insect Sci., 8, 18.
[Siddique 2009] Siddique, S.; Endres, S.; Atkins, J.M.; Szakasits, D.; Wieczorek, K.; Hofmann, J.; Blaukopf, C.; Urwin, P.E.; Tenhaken, R.; Grundler, F.M.; Kreil, D.P.; Bohlmann, H. Myo-inositol oxygenase genes are involved in the development of syncytia induced by Heterodera schachtii in Arabidopsis roots (2009), New Phytol., 184, 457-472.
[Penha 2009] Penha, L.L.; SantAnna, C.B.; Mendonca-Previato, L.; Cunha-e-Silva, N.L.; Previato, J.O.; Lima, A.P. Sorting of phosphoglucomutase to glycosomes in Trypanosoma cruzi is mediated by an internal domain (2009), Glycobiology, 19, 1462-1472.
[Felek 2010] Felek, S.; Muszynski, A.; Carlson, R.W.; Tsang, T.M.; Hinnebusch, B.J.; Krukonis, E.S. Phosphoglucomutase of Yersinia pestis is required for autoaggregation and polymyxin B resistance (2010), Infect. Immun., 78, 1163-1175.
[Liaw 2010] Liaw, S.J.; Lee, Y.L.; Hsueh, P.R. Multidrug resistance in clinical isolates of Stenotrophomonas maltophilia: roles of integrons, efflux pumps, phosphoglucomutase (SpgM), and melanin and biofilm formation (2010), Int. J. Antimicrob. Agents, 35, 126-130.
[Wang 2010] Wang, Y.; Zhang, Y.H. A highly active phosphoglucomutase from Clostridium thermocellum: cloning, purification, characterization and enhanced thermostability (2010), J. Appl. Microbiol., 108, 39-46.
[Paterson 2009] Paterson, G.K.; Cone, D.B.; Peters, S.E.; Maskell, D.J. The enzyme phosphoglucomutase (Pgm) is required by Salmonella enterica serovar Typhimurium for O-antigen production, resistance to antimicrobial peptides and in vivo fitness (2009), Microbiology, 155, 3403-3410.
[Imada 2010] Imada, M.; Kawashima, S.; Kanehisa, M.; Takeuchi, T.; Asai, T. Characterization of alpha-phosphoglucomutase isozymes from Toxoplasma gondii (2010), Parasitol. Int., 59, 206-210.
[Kourtoglou 2011] Kourtoglou, E.; Anasontzis, G.; Mamma, D.; Topakas, E.; Hatzinikolaou, D.; Christakopoulos, P. Constitutive expression, purification and characterization of a phosphoglucomutase from Fusarium oxysporum (2011), Enzyme Microb. Technol., 48, 217-224.
[Mitra 2010] Mitra, S.; Cui, J.; Robbins, P.W.; Samuelson, J. A deeply divergent phosphoglucomutase (PGM) of Giardia lamblia has both PGM and phosphomannomutase activities (2010), Glycobiology, 20, 1233-1240.
[Sanfelix-Haywood 2011] Sanfelix-Haywood, N.; Coll-Marques, J.M.; Yebra, M.J. Role of alpha-phosphoglucomutase and phosphoglucose isomerase activities at the branching point between sugar catabolism and anabolism in Lactobacillus casei (2011), J. Appl. Microbiol., 111, 433-442.
[Egli 2010] Egli, B.; Koelling, K.; Koehler, C.; Zeeman, S.C.; Streb, S. Loss of cytosolic phosphoglucomutase compromises gametophyte development in Arabidopsis (2010), Plant Physiol., 154, 1659-1671.
[Nogly 2012] Nogly, P.; Castro, R.; de Rosa, M.; Neves, A.R.; Santos, H.; Archer, M. Production and crystallization of alpha-phosphoglucomutase from Lactococcus lactis (2012), Acta Crystallogr. Sect. F, 68, 1113-1115.
[Huang 2013] Huang, H.; Li, X.; Wu, M.; Wang, S.; Li, G.; Ma, T. Cloning, expression and characterization of a phosphoglucomutase/phosphomannomutase from sphingan-producing Sphingomonas sanxanigenens (2013), Biotechnol. Lett., 35, 1265-1270.
[Lee 2013] Lee, Y.; Mehra-Chaudhary, R.; Furdui, C.; Beamer, L.J. Identification of an essential active-site residue in the alpha-D-phosphohexomutase enzyme superfamily (2013), FEBS J., 280, 2622-2632.
[Walther 2012] Walther, T.; Baylac, A.; Alkim, C.; Vax, A.; Cordier, H.; Francois, J.M. The PGM3 gene encodes the major phosphoribomutase in the yeast Saccharomyces cerevisiae (2012), FEBS Lett., 586, 4114-4118.
[Yu 1994] Yu, J.P.; Ladapo, J.; Whitman, W.B. Pathway of glycogen metabolism in Methanococcus maripaludis (1994), J. Bacteriol., 176, 325-332.
[Lee 2014] Lee, Y.; Villar, M.T.; Artigues, A.; Beamer, L.J. Promotion of enzyme flexibility by dephosphorylation and coupling to the catalytic mechanism of a phosphohexomutase (2014), J. Biol. Chem., 289, 4674-4682.
[Uematsu 2012] Uematsu, K.; Suzuki, N.; Iwamae, T.; Inui, M.; Yukawa, H. Expression of Arabidopsis plastidial phosphoglucomutase in tobacco stimulates photosynthetic carbon flow into starch synthesis (2012), J. Plant Physiol., 169, 1454-1462.
[Chhabra 2012] Chhabra, G.; Mathur, D.; Dixit, A.; Garg, L.C. Heterologous expression and biochemical characterization of recombinant alpha phosphoglucomutase from Mycobacterium tuberculosis H37Rv (2012), Protein Expr. Purif., 85, 117-124.
[Hu 2018] Hu, Y.; Li, M.; Wang, S.; Yue, S.; Shi, L.; Ren, A.; Zhao, M. Ganoderma lucidum phosphoglucomutase is required for hyphal growth, polysaccharide production, and cell wall integrity (2018), Appl. Microbiol. Biotechnol., 102, 1911-1922 .
[Waugh 2016] Waugh, B.; Sen, U.; Banerjee, R. Crystal structure of phosphoglucomutase from Leishmania major at 3.5 A resolution (2016), Biochimie, 121, 102-111 .
[Bras 2018] Bras, N.F.; Fernandes, P.A.; Ramos, M.J.; Schwartz, S.D. Mechanistic insights on human phosphoglucomutase revealed by transition path sampling and molecular dynamics calculations (2018), Chemistry, 24, 1978-1987 .
[Stiers 2017] Stiers, K.M.; Graham, A.C.; Kain, B.N.; Beamer, L.J. Asp263 missense variants perturb the active site of human phosphoglucomutase 1 (2017), FEBS J., 284, 937-947 .
[Bae 2014] Bae, E.; Kim, H.E.; Koh, E.; Kim, K.S. Phosphoglucomutase1 is necessary for sustained cell growth under repetitive glucose depletion (2014), FEBS Lett., 588, 3074-3080 .
[Zhang 2018] Zhang, P.; Shao, Z.; Li, L.; Liu, S.; Yao, J.; Duan, D. Molecular characterisation and biochemical properties of phosphomannomutase/phosphoglucomutase (PMM/PGM) in the brown seaweed Saccharina japonica (2018), J. Appl. Phycol., 30, 2687-2696 .
[Lee 2016] Lee, S.K.; Eom, J.S.; Hwang, S.K.; Shin, D.; An, G.; Okita, T.W.; Jeon, J.S. Plastidic phosphoglucomutase and ADP-glucose pyrophosphorylase mutants impair starch synthesis in rice pollen grains and cause male sterility (2016), J. Exp. Bot., 67, 5557-5569 .
[Muenks 2017] Muenks, A.G.; Stiers, K.M.; Beamer, L.J. Sequence-structure relationships, expression profiles, and disease-associated mutations in the paralogs of phosphoglucomutase 1 (2017), PLoS ONE, 12, e0183563 .
[Malinova 2014] Malinova, I.; Kunz, H.H.; Alseekh, S.; Herbst, K.; Fernie, A.R.; Gierth, M.; Fettke, J. Reduction of the cytosolic phosphoglucomutase in Arabidopsis reveals impact on plant growth, seed and root development, and carbohydrate partitioning (2014), PLoS ONE, 9, e112468 .
[Zhang 2016] Zhang, Y.; Li, T.; Zhang, J.; Li, Z.; Zhang, Y.; Wang, Z.; Feng, H.; Wang, Y.; Chen, C.; Zhang, H. The Brucella melitensis M5-90 phosphoglucomutase (PGM) mutant is attenuated and confers protection against wild-type challenge in BALB/c mice (2016), World J. Microbiol. Biotechnol., 32, 58 .